bromopride
Homo sapiens, Comparative Toxicogenomics Database, MeSH C013855

Bromopride results in decreased activity of protein:
- ACHE (PMID 33844597)
